imidacloprid (part 4 of 4)
Rattus norvegicus, Comparative Toxicogenomics Database, MeSH C082359

- [azoxystrobin co-treated with 2-chloro-N-(4-chlorobiphenyl-2-yl)nicotinamide co-treated with Chlorpyrifos co-treated with Glyphosate co-treated with imidacloprid co-treated with Thiabendazole] results in decreased expression of TMT1B mRNA (PMID 33854195)
- Plant Extracts inhibits the reaction [imidacloprid results in increased expression of TNF mRNA] (PMID 35398170)
- [azoxystrobin co-treated with 2-chloro-N-(4-chlorobiphenyl-2-yl)nicotinamide co-treated with Chlorpyrifos co-treated with Glyphosate co-treated with imidacloprid co-treated with Thiabendazole] results in increased expression of TNFAIP2 mRNA (PMID 33854195)
- [azoxystrobin co-treated with 2-chloro-N-(4-chlorobiphenyl-2-yl)nicotinamide co-treated with Chlorpyrifos co-treated with Glyphosate co-treated with imidacloprid co-treated with Thiabendazole] results in decreased expression of TOR3A mRNA (PMID 33854195)
- [azoxystrobin co-treated with 2-chloro-N-(4-chlorobiphenyl-2-yl)nicotinamide co-treated with Chlorpyrifos co-treated with Glyphosate co-treated with imidacloprid co-treated with Thiabendazole] results in increased expression of TRAF3IP2 mRNA (PMID 33854195)
- [azoxystrobin co-treated with 2-chloro-N-(4-chlorobiphenyl-2-yl)nicotinamide co-treated with Chlorpyrifos co-treated with Glyphosate co-treated with imidacloprid co-treated with Thiabendazole] results in increased expression of TRAFD1 mRNA (PMID 33854195)
- [azoxystrobin co-treated with 2-chloro-N-(4-chlorobiphenyl-2-yl)nicotinamide co-treated with Chlorpyrifos co-treated with Glyphosate co-treated with imidacloprid co-treated with Thiabendazole] results in increased expression of TRIM34 mRNA (PMID 33854195)
- [azoxystrobin co-treated with 2-chloro-N-(4-chlorobiphenyl-2-yl)nicotinamide co-treated with Chlorpyrifos co-treated with Glyphosate co-treated with imidacloprid co-treated with Thiabendazole] results in decreased expression of TSC22D3 mRNA (PMID 33854195)
- [azoxystrobin co-treated with 2-chloro-N-(4-chlorobiphenyl-2-yl)nicotinamide co-treated with Chlorpyrifos co-treated with Glyphosate co-treated with imidacloprid co-treated with Thiabendazole] results in increased expression of UBA3 mRNA (PMID 33854195)
- [azoxystrobin co-treated with 2-chloro-N-(4-chlorobiphenyl-2-yl)nicotinamide co-treated with Chlorpyrifos co-treated with Glyphosate co-treated with imidacloprid co-treated with Thiabendazole] results in decreased expression of UBB mRNA (PMID 33854195)
- [azoxystrobin co-treated with 2-chloro-N-(4-chlorobiphenyl-2-yl)nicotinamide co-treated with Chlorpyrifos co-treated with Glyphosate co-treated with imidacloprid co-treated with Thiabendazole] results in decreased expression of UBC mRNA (PMID 33854195)
- [azoxystrobin co-treated with 2-chloro-N-(4-chlorobiphenyl-2-yl)nicotinamide co-treated with Chlorpyrifos co-treated with Glyphosate co-treated with imidacloprid co-treated with Thiabendazole] results in increased expression of UCKL1 mRNA (PMID 33854195)
- [azoxystrobin co-treated with 2-chloro-N-(4-chlorobiphenyl-2-yl)nicotinamide co-treated with Chlorpyrifos co-treated with Glyphosate co-treated with imidacloprid co-treated with Thiabendazole] results in decreased expression of UNC45A mRNA (PMID 33854195)
- [azoxystrobin co-treated with 2-chloro-N-(4-chlorobiphenyl-2-yl)nicotinamide co-treated with Chlorpyrifos co-treated with Glyphosate co-treated with imidacloprid co-treated with Thiabendazole] results in decreased expression of UOX mRNA (PMID 33854195)
- [azoxystrobin co-treated with 2-chloro-N-(4-chlorobiphenyl-2-yl)nicotinamide co-treated with Chlorpyrifos co-treated with Glyphosate co-treated with imidacloprid co-treated with Thiabendazole] results in decreased expression of USP2 mRNA (PMID 33854195)
- [azoxystrobin co-treated with 2-chloro-N-(4-chlorobiphenyl-2-yl)nicotinamide co-treated with Chlorpyrifos co-treated with Glyphosate co-treated with imidacloprid co-treated with Thiabendazole] results in increased expression of USP40 mRNA (PMID 33854195)
- [azoxystrobin co-treated with 2-chloro-N-(4-chlorobiphenyl-2-yl)nicotinamide co-treated with Chlorpyrifos co-treated with Glyphosate co-treated with imidacloprid co-treated with Thiabendazole] results in increased expression of VEGFA mRNA (PMID 33854195)
- [azoxystrobin co-treated with 2-chloro-N-(4-chlorobiphenyl-2-yl)nicotinamide co-treated with Chlorpyrifos co-treated with Glyphosate co-treated with imidacloprid co-treated with Thiabendazole] results in decreased expression of VNN3 mRNA (PMID 33854195)
- [azoxystrobin co-treated with 2-chloro-N-(4-chlorobiphenyl-2-yl)nicotinamide co-treated with Chlorpyrifos co-treated with Glyphosate co-treated with imidacloprid co-treated with Thiabendazole] results in decreased expression of VTN mRNA (PMID 33854195)
- [azoxystrobin co-treated with 2-chloro-N-(4-chlorobiphenyl-2-yl)nicotinamide co-treated with Chlorpyrifos co-treated with Glyphosate co-treated with imidacloprid co-treated with Thiabendazole] results in decreased methylation of WDR11 gene (PMID 33854195)
- [azoxystrobin co-treated with 2-chloro-N-(4-chlorobiphenyl-2-yl)nicotinamide co-treated with Chlorpyrifos co-treated with Glyphosate co-treated with imidacloprid co-treated with Thiabendazole] results in decreased expression of WEE1 mRNA (PMID 33854195)
- [azoxystrobin co-treated with 2-chloro-N-(4-chlorobiphenyl-2-yl)nicotinamide co-treated with Chlorpyrifos co-treated with Glyphosate co-treated with imidacloprid co-treated with Thiabendazole] results in increased methylation of WFDC9 gene (PMID 33854195)
- [azoxystrobin co-treated with 2-chloro-N-(4-chlorobiphenyl-2-yl)nicotinamide co-treated with Chlorpyrifos co-treated with Glyphosate co-treated with imidacloprid co-treated with Thiabendazole] results in decreased methylation of YOD1 gene (PMID 33854195)
- [azoxystrobin co-treated with 2-chloro-N-(4-chlorobiphenyl-2-yl)nicotinamide co-treated with Chlorpyrifos co-treated with Glyphosate co-treated with imidacloprid co-treated with Thiabendazole] results in increased expression of ZFC3H1 mRNA (PMID 33854195)
- [azoxystrobin co-treated with 2-chloro-N-(4-chlorobiphenyl-2-yl)nicotinamide co-treated with Chlorpyrifos co-treated with Glyphosate co-treated with imidacloprid co-treated with Thiabendazole] results in increased expression of ZFP280D mRNA (PMID 33854195)
- [azoxystrobin co-treated with 2-chloro-N-(4-chlorobiphenyl-2-yl)nicotinamide co-treated with Chlorpyrifos co-treated with Glyphosate co-treated with imidacloprid co-treated with Thiabendazole] results in increased expression of ZFP36L2 mRNA (PMID 33854195)
- [azoxystrobin co-treated with 2-chloro-N-(4-chlorobiphenyl-2-yl)nicotinamide co-treated with Chlorpyrifos co-treated with Glyphosate co-treated with imidacloprid co-treated with Thiabendazole] results in increased expression of ZFP422 mRNA (PMID 33854195)
- [azoxystrobin co-treated with 2-chloro-N-(4-chlorobiphenyl-2-yl)nicotinamide co-treated with Chlorpyrifos co-treated with Glyphosate co-treated with imidacloprid co-treated with Thiabendazole] results in increased expression of ZFP455 mRNA (PMID 33854195)
- [azoxystrobin co-treated with 2-chloro-N-(4-chlorobiphenyl-2-yl)nicotinamide co-treated with Chlorpyrifos co-treated with Glyphosate co-treated with imidacloprid co-treated with Thiabendazole] results in increased expression of ZFP598 mRNA (PMID 33854195)
- [azoxystrobin co-treated with 2-chloro-N-(4-chlorobiphenyl-2-yl)nicotinamide co-treated with Chlorpyrifos co-treated with Glyphosate co-treated with imidacloprid co-treated with Thiabendazole] results in increased expression of ZMYM3 mRNA (PMID 33854195)
- [azoxystrobin co-treated with 2-chloro-N-(4-chlorobiphenyl-2-yl)nicotinamide co-treated with Chlorpyrifos co-treated with Glyphosate co-treated with imidacloprid co-treated with Thiabendazole] results in increased expression of ZMYM6 mRNA (PMID 33854195)
- [azoxystrobin co-treated with 2-chloro-N-(4-chlorobiphenyl-2-yl)nicotinamide co-treated with Chlorpyrifos co-treated with Glyphosate co-treated with imidacloprid co-treated with Thiabendazole] results in increased expression of ZRANB2 mRNA (PMID 33854195)

Effects on cell and tissue processes:
- [imidacloprid co-treated with sodium arsenate] results in increased acid phosphatase activity, in Liver (PMID 30033815)
- imidacloprid results in increased acid phosphatase activity, in Liver (PMID 30033815)
- imidacloprid affects adult behavior (PMID 28850943)
- imidacloprid affects adult walking behavior (PMID 34993831)
- [imidacloprid co-treated with sodium arsenate] results in increased alkaline phosphatase activity, in Liver (PMID 30033815)
- [imidacloprid co-treated with sodium arsenate] results in increased apoptotic chromosome condensation, in Liver, Hepatocytes (PMID 30033815)
- imidacloprid results in increased apoptotic process, in Thymus Gland (PMID 35398170)
- imidacloprid results in increased apoptotic process, in Dentate Gyrus (PMID 39002876)
- Plant Extracts inhibits the reaction [imidacloprid results in increased apoptotic process], in Thymus Gland (PMID 35398170)
- imidacloprid affects calcium ion homeostasis, in Hypothalamus (PMID 26024013)
- imidacloprid affects calcium ion homeostasis, in Pituitary Gland (PMID 26024013)
- imidacloprid results in decreased cell migration, in Myocytes, Cardiac, Cell Line (PMID 27792329)
- imidacloprid results in decreased cell population proliferation, in Neural Stem Cells (PMID 39002876)
- imidacloprid results in decreased cell population proliferation, in Dentate Gyrus, Neural Stem Cells (PMID 39002876)
- imidacloprid results in decreased cell population proliferation, in Dentate Gyrus, Interneurons (PMID 39002876)
- imidacloprid affects cellular calcium ion homeostasis, in PC12 Cells (PMID 26187449)
- imidacloprid results in increased cellular response to DNA damage stimulus, in Semen (PMID 27914857)
- imidacloprid results in increased cellular response to DNA damage stimulus, in Brain (PMID 33129804)
- imidacloprid results in increased cellular response to DNA damage stimulus, in Blood, Leukocytes (PMID 33129804)
- imidacloprid results in increased cholesterol biosynthetic process (PMID 26024013)
- imidacloprid results in decreased cholesterol homeostasis, in Serum (PMID 32685429)
- [imidacloprid results in decreased cholesterol homeostasis] which results in decreased abundance of Cholesterol, HDL, in Serum (PMID 32685429)
- [imidacloprid results in decreased cholesterol homeostasis] which results in increased abundance of Cholesterol, LDL, in Serum (PMID 32685429)
- imidacloprid affects cholesterol metabolic process, in Serum (PMID 34993831)
- [imidacloprid affects cholesterol metabolic process] which results in decreased abundance of Cholesterol, HDL, in Serum (PMID 34993831)
- [imidacloprid affects cholesterol metabolic process] which results in increased abundance of Cholesterol, in Serum (PMID 34993831)
- [imidacloprid affects cholesterol metabolic process] which results in increased abundance of Cholesterol, LDL, in Serum (PMID 34993831)
- imidacloprid affects creatinine metabolic process, in Plasma (PMID 30456172)
- imidacloprid promotes the reaction [sodium arsenate affects creatinine metabolic process], in Plasma (PMID 30456172)
- sodium arsenate promotes the reaction [imidacloprid affects creatinine metabolic process], in Plasma (PMID 30456172)
- imidacloprid results in decreased dendrite arborization, in Purkinje Cells (PMID 27782041)
- imidacloprid results in increased detection of oxidative stress, in Spleen (PMID 35398170)
- imidacloprid results in increased detection of oxidative stress, in Thymus Gland (PMID 35398170)
- imidacloprid results in increased detection of oxidative stress, in Testis (PMID 34171690)
- imidacloprid results in increased detection of oxidative stress, in Brain (PMID 37648049)
- [imidacloprid results in increased detection of oxidative stress] which results in decreased abundance of Glutathione, in Spleen (PMID 35398170)
- [imidacloprid results in increased detection of oxidative stress] which results in decreased abundance of Glutathione, in Thymus Gland (PMID 35398170)
- [imidacloprid results in increased detection of oxidative stress] which results in decreased expression of CAT protein, in Spleen (PMID 35398170)
- [imidacloprid results in increased detection of oxidative stress] which results in decreased expression of CAT protein, in Thymus Gland (PMID 35398170)
- [imidacloprid results in increased detection of oxidative stress] which results in decreased superoxide dismutase activity, in Spleen (PMID 35398170)
- [imidacloprid results in increased detection of oxidative stress] which results in decreased superoxide dismutase activity, in Thymus Gland (PMID 35398170)
- [imidacloprid results in increased detection of oxidative stress] which results in increased abundance of Malondialdehyde, in Spleen (PMID 35398170)
- [imidacloprid results in increased detection of oxidative stress] which results in increased abundance of Malondialdehyde, in Thymus Gland (PMID 35398170)
- [imidacloprid results in increased detection of oxidative stress] which results in increased abundance of Malondialdehyde, in Testis (PMID 34171690)
- [imidacloprid results in increased detection of oxidative stress] which results in increased abundance of Malondialdehyde, in Brain (PMID 37648049)
- Plant Extracts inhibits the reaction [[imidacloprid results in increased detection of oxidative stress] which results in decreased abundance of Glutathione], in Spleen (PMID 35398170)
- Plant Extracts inhibits the reaction [[imidacloprid results in increased detection of oxidative stress] which results in decreased abundance of Glutathione], in Thymus Gland (PMID 35398170)
- Plant Extracts inhibits the reaction [[imidacloprid results in increased detection of oxidative stress] which results in decreased expression of CAT protein], in Spleen (PMID 35398170)
- Plant Extracts inhibits the reaction [[imidacloprid results in increased detection of oxidative stress] which results in decreased expression of CAT protein], in Thymus Gland (PMID 35398170)
- Plant Extracts inhibits the reaction [[imidacloprid results in increased detection of oxidative stress] which results in decreased superoxide dismutase activity], in Spleen (PMID 35398170)
- Plant Extracts inhibits the reaction [[imidacloprid results in increased detection of oxidative stress] which results in decreased superoxide dismutase activity], in Thymus Gland (PMID 35398170)
- Plant Extracts inhibits the reaction [[imidacloprid results in increased detection of oxidative stress] which results in increased abundance of Malondialdehyde], in Spleen (PMID 35398170)
- Plant Extracts inhibits the reaction [[imidacloprid results in increased detection of oxidative stress] which results in increased abundance of Malondialdehyde], in Thymus Gland (PMID 35398170)
- Thymol inhibits the reaction [[imidacloprid results in increased detection of oxidative stress] which results in increased abundance of Malondialdehyde], in Testis (PMID 34171690)
- imidacloprid results in increased DNA catabolic process, endonucleolytic, in Brain (PMID 37648049)
- imidacloprid promotes the reaction [Nicotine results in increased dopamine biosynthetic process], in PC12 Cells (PMID 29246838)
- imidacloprid results in increased dopamine biosynthetic process, in PC12 Cells (PMID 29246838)
- imidacloprid affects drinking behavior (PMID 39002876)
- imidacloprid promotes the reaction [Nicotine results in increased epinephrine biosynthetic process], in PC12 Cells (PMID 29246838)
- imidacloprid promotes the reaction [Nicotine results in increased epinephrine biosynthetic process], in Adrenal Glands, Chromaffin Cells, Cells, Cultured (PMID 29246838)
- imidacloprid results in increased epinephrine biosynthetic process, in Serum (PMID 28850943)
- imidacloprid results in increased epinephrine biosynthetic process, in Adrenal Glands, Chromaffin Cells, Cells, Cultured (PMID 29246838)
- imidacloprid results in decreased establishment of cell polarity, in Myocytes, Cardiac, Cell Line (PMID 27792329)
- imidacloprid affects feeding behavior (PMID 39002876)
- imidacloprid affects gamma-aminobutyric acid metabolic process, in Brain (PMID 37648049)
- [imidacloprid affects gamma-aminobutyric acid metabolic process] which results in decreased abundance of gamma-Aminobutyric Acid, in Brain (PMID 37648049)
- imidacloprid results in increased gluconeogenesis, in Serum (PMID 28850943)
- imidacloprid results in decreased glucose homeostasis, in Serum (PMID 32685429)
- [imidacloprid results in decreased glucose homeostasis] which results in increased abundance of Blood Glucose, in Serum (PMID 32685429)
- imidacloprid affects glucose metabolic process, in Serum (PMID 34993831)
- [imidacloprid affects glucose metabolic process] which results in increased abundance of Glucose, in Serum (PMID 34993831)
- imidacloprid affects glutathione metabolic process, in Testis (PMID 34171690)
- [imidacloprid affects glutathione metabolic process] which results in decreased abundance of Glutathione, in Testis (PMID 34171690)
- Thymol inhibits the reaction [[imidacloprid affects glutathione metabolic process] which results in decreased abundance of Glutathione], in Testis (PMID 34171690)
- imidacloprid promotes the reaction [sodium arsenate results in decreased glutathione peroxidase activity], in Kidney (PMID 30456172)
- imidacloprid promotes the reaction [sodium arsenate results in decreased glutathione peroxidase activity], in Liver (PMID 30033815)
- imidacloprid results in decreased glutathione peroxidase activity, in Kidney (PMID 30456172)
- imidacloprid results in decreased glutathione peroxidase activity, in Liver (PMID 30033815)
- sodium arsenate promotes the reaction [imidacloprid results in decreased glutathione peroxidase activity], in Kidney (PMID 30456172)
- sodium arsenate promotes the reaction [imidacloprid results in decreased glutathione peroxidase activity], in Liver (PMID 30033815)
- imidacloprid promotes the reaction [sodium arsenate results in decreased glutathione transferase activity], in Kidney (PMID 30456172)
- imidacloprid promotes the reaction [sodium arsenate results in decreased glutathione transferase activity], in Liver (PMID 30033815)
- imidacloprid results in decreased glutathione transferase activity, in Kidney (PMID 30456172)
- imidacloprid results in decreased glutathione transferase activity, in Liver (PMID 30033815)
- imidacloprid results in increased glutathione transferase activity, in Plasma (PMID 33129804)
- imidacloprid results in increased glutathione transferase activity, in Brain (PMID 33129804)
- sodium arsenate promotes the reaction [imidacloprid results in decreased glutathione transferase activity], in Kidney (PMID 30456172)
- sodium arsenate promotes the reaction [imidacloprid results in decreased glutathione transferase activity], in Liver (PMID 30033815)
- imidacloprid results in decreased glycogen biosynthetic process, in Liver (PMID 28850943)
- imidacloprid results in increased inflammatory response, in Liver (PMID 34993831)
- imidacloprid results in increased inflammatory response, in Kidney (PMID 34993831)
- imidacloprid results in increased inflammatory response, in Brain (PMID 37648049)
- [imidacloprid results in increased inflammatory response] which results in increased abundance of Nitric Oxide, in Brain (PMID 37648049)
- [imidacloprid co-treated with sodium arsenate] results in increased L-aspartate:2-oxoglutarate aminotransferase activity, in Liver (PMID 30033815)
- imidacloprid results in increased L-aspartate:2-oxoglutarate aminotransferase activity, in Liver (PMID 30033815)
- imidacloprid affects leukocyte homeostasis, in Blood (PMID 35398170)
- Plant Extracts inhibits the reaction [imidacloprid affects leukocyte homeostasis], in Blood (PMID 35398170)
- imidacloprid promotes the reaction [sodium arsenate results in increased leukocyte migration involved in inflammatory response], in Liver (PMID 30033815)
- imidacloprid results in increased leukocyte migration involved in inflammatory response, in Pancreatic Ducts (PMID 28850943)
- [imidacloprid co-treated with sodium arsenate] results in increased lipid catabolic process, in Liver (PMID 30033815)
- imidacloprid promotes the reaction [sodium arsenate results in increased lipid catabolic process], in Kidney (PMID 30456172)
- imidacloprid results in increased lipid catabolic process (PMID 26024013)
- imidacloprid results in increased lipid catabolic process, in Kidney (PMID 30456172)
- imidacloprid results in increased lipid catabolic process, in Liver (PMID 30033815)
- sodium arsenate promotes the reaction [imidacloprid results in increased lipid catabolic process], in Kidney (PMID 30456172)
- imidacloprid results in increased lipid oxidation, in Hippocampus (PMID 39002876)
- [imidacloprid results in increased lipid oxidation] which results in increased abundance of Malondialdehyde, in Hippocampus (PMID 39002876)
- imidacloprid affects lymphocyte homeostasis, in Blood (PMID 35398170)
- imidacloprid affects lymphocyte homeostasis, in Thymus Gland (PMID 35398170)
- Plant Extracts inhibits the reaction [imidacloprid affects lymphocyte homeostasis], in Blood (PMID 35398170)
- imidacloprid results in increased macrophage activation, in Dentate Gyrus (PMID 39002876)
- imidacloprid affects macrophage homeostasis, in Spleen (PMID 35398170)
- imidacloprid results in increased microglial cell proliferation, in Dentate Gyrus (PMID 39002876)
- imidacloprid promotes the reaction [sodium arsenate results in increased necrotic cell death], in Liver, Hepatocytes (PMID 30033815)
- imidacloprid results in increased necrotic cell death, in Cerebral Cortex, Neurons (PMID 37648049)
- imidacloprid results in increased negative regulation of voltage-gated calcium channel activity, in PC12 Cells (PMID 26187449)
- imidacloprid results in decreased neurogenesis, in Neural Stem Cells (PMID 39002876)
- imidacloprid results in decreased neurogenesis, in Dentate Gyrus, Neural Stem Cells (PMID 39002876)
- imidacloprid results in decreased neurogenesis, in Dentate Gyrus, Interneurons (PMID 39002876)
- imidacloprid results in increased neuron apoptotic process, in Cerebral Cortex, Neurons (PMID 37648049)
- imidacloprid affects neutrophil homeostasis, in Blood (PMID 35398170)
- Plant Extracts inhibits the reaction [imidacloprid affects neutrophil homeostasis], in Blood (PMID 35398170)
- imidacloprid results in increased norepinephrine biosynthetic process, in Serum (PMID 28850943)
- imidacloprid results in decreased phagocytosis, in Neutrophils (PMID 35398170)
- Plant Extracts inhibits the reaction [imidacloprid results in decreased phagocytosis], in Neutrophils (PMID 35398170)
- imidacloprid results in increased positive regulation of DNA-binding transcription factor activity, in Pituitary Gland, Cell Line, Tumor (PMID 28973306)
- imidacloprid results in increased positive regulation of insulin secretion, in Serum (PMID 32685429)
- imidacloprid promotes the reaction [sodium arsenate results in increased protein oxidation], in Kidney (PMID 30456172)
- imidacloprid results in increased protein oxidation, in Kidney (PMID 30456172)
- sodium arsenate promotes the reaction [imidacloprid results in increased protein oxidation], in Kidney (PMID 30456172)
- imidacloprid affects reactive oxygen species metabolic process, in Plasma (PMID 33129804)
- [imidacloprid affects reactive oxygen species metabolic process] which results in increased abundance of Reactive Oxygen Species, in Plasma (PMID 33129804)
- imidacloprid affects spermatogenesis, in Epididymis (PMID 34171690)
- imidacloprid results in decreased spermatogenesis, in Testis, Seminiferous Tubules (PMID 27914857)
- imidacloprid results in decreased sperm motility, in Epididymis (PMID 27914857, 34171690)
- Thymol inhibits the reaction [imidacloprid results in decreased sperm motility], in Epididymis (PMID 34171690)
- imidacloprid promotes the reaction [sodium arsenate results in decreased superoxide dismutase activity], in Kidney (PMID 30456172)
- imidacloprid promotes the reaction [sodium arsenate results in decreased superoxide dismutase activity], in Liver (PMID 30033815)
- imidacloprid results in decreased superoxide dismutase activity, in Kidney (PMID 30456172)
- imidacloprid results in decreased superoxide dismutase activity, in Liver (PMID 30033815)
- imidacloprid results in decreased superoxide dismutase activity, in Testis (PMID 34171690)
- imidacloprid results in increased superoxide dismutase activity, in Erythrocytes (PMID 33129804)
- sodium arsenate promotes the reaction [imidacloprid results in decreased superoxide dismutase activity], in Kidney (PMID 30456172)
- sodium arsenate promotes the reaction [imidacloprid results in decreased superoxide dismutase activity], in Liver (PMID 30033815)
- Thymol inhibits the reaction [imidacloprid results in decreased superoxide dismutase activity], in Testis (PMID 34171690)
- imidacloprid affects testosterone biosynthetic process, in Serum (PMID 34171690)
- [imidacloprid affects testosterone biosynthetic process] which results in decreased abundance of Testosterone, in Serum (PMID 34171690)
- Thymol inhibits the reaction [[imidacloprid affects testosterone biosynthetic process] which results in decreased abundance of Testosterone], in Serum (PMID 34171690)
- imidacloprid affects triglyceride metabolic process, in Serum (PMID 34993831)
- [imidacloprid affects triglyceride metabolic process] which results in increased abundance of Triglycerides, in Serum (PMID 34993831)
- imidacloprid results in decreased unidimensional cell growth, in Myocytes, Cardiac, Cell Line (PMID 27792329)
